A biosynthetic gene cluster
Organism: Penicillium rubens Wisconsin 54-1255 (NCBI taxon 500485)
Biosynthetic class: terpene
Locus: AM920435.1, positions 2509978-2517120. Evidence linking the locus to the compound: Heterologous expression
Annotation: completeness unknown, quality questionable.

Genes, in cluster order
- Pc20g10860 (PCH_Pc20g10860, CAP86415.1; 732 aa, - strand). predicted role: biosynthetic; domains fung_ggpps2
- Pc20g10870 (PCH_Pc20g10870, CAP86416.1; 491 aa, + strand). predicted role: biosynthetic, additional; domains p450

References: PMID 30343633

This cluster makes conidiogenone (MIBiG BGC0002320).

Compounds
- conidiogenone: SMILES C[C@H]1[C@@H](CC(=O)[C@]2([C@@]13C[C@]4(CCC([C@H]4[C@@H]3CC2)(C)C)C)C)O; bioactivity: signalling; database ids npatlas:NPA017609